MNXR188401: ATP:1D-myo-inositol-1,3,4-trisphosphate 6-phosphotransferase

Reaction: 1D-myo-inositol 1,3,4-trisphosphate (MNXM1103586) + ATP (MNXM3) = 1D-myo-inositol 1,3,4,6-tetrakisphosphate (MNXM1104928) + H(+) (MNXM1) + ADP (MNXM40333)
Mass and charge balanced.
Compounds:
- 1D-myo-inositol 1,3,4-trisphosphate (MNXM1103586; chebi:58414), C6H9O15P3, charge -6, SMILES O=P([O-])([O-])O[C@H]1[C@H](O)[C@@H](O)[C@H](OP(=O)([O-])[O-])[C@@H](OP(=O)([O-])[O-])[C@H]1O
- ATP (MNXM3; chebi:30616), C10H12N5O13P3, charge -4, SMILES NC1=NC=NC2=C1N=CN2[C@@H]1O[C@H](COP(=O)([O-])OP(=O)([O-])OP(=O)([O-])[O-])[C@@H](O)[C@H]1O
- 1D-myo-inositol 1,3,4,6-tetrakisphosphate (MNXM1104928; chebi:57660), C6H8O18P4, charge -8, SMILES O=P([O-])([O-])O[C@@H]1[C@@H](O)[C@H](OP(=O)([O-])[O-])[C@@H](OP(=O)([O-])[O-])[C@@H](O)[C@H]1OP(=O)([O-])[O-]
- H(+) (MNXM1; mnx:PROTON), H, charge 1, SMILES [H+]
- ADP (MNXM40333; chebi:456216), C10H12N5O10P2, charge -3, SMILES NC1=NC=NC2=C1N=CN2[C@@H]1O[C@H](COP(=O)([O-])OP(=O)([O-])[O-])[C@@H](O)[C@H]1O
EC numbers: 2.7.1.127 (inositol-trisphosphate 3-kinase); 2.7.1.159 (inositol-1,3,4-trisphosphate 5/6-kinase)

The same reaction in each source database:
- BiGG MI134PK (ATP:1D-myo-inositol-1,3,4-trisphosphate 6-phosphotransferase): ADP C10H12N5O10P2 + H+ + 1D-myo-Inositol 1,3,4,6-tetrakisphosphate = ATP C10H12N5O13P3 + 1D-myo-Inositol 1,3,4-trisphosphate
- KEGG R03429 (ATP:1D-myo-inositol-1,3,4-trisphosphate 6-phosphotransferase): ATP + 1D-myo-Inositol 1,3,4-trisphosphate <=> ADP + 1D-myo-Inositol 1,3,4,6-tetrakisphosphate
- MetaCyc 2.7.1.133-RXN: D-myo-inositol (1,3,4)-trisphosphate + ATP => H+ + D-myo-inositol (1,3,4,6)-tetrakisphosphate + ADP
- Rhea 20940: 1D-myo-inositol 1,3,4-trisphosphate + ATP = 1D-myo-inositol 1,3,4,6-tetrakisphosphate + ADP + H(+)
- SABIO-RK 3226: ATP + 1D-myo-Inositol 1,3,4-trisphosphate = ADP + 1D-myo-Inositol 1,3,4,6-tetrakisphosphate
- ModelSEED rxn02457 (ATP:1D-myo-inositol-1,3,4-trisphosphate 6-phosphotransferase; ATP:1D-myo-inositol 1,3,4-trisphosphate 5-phosphotransferase; Ins(1,3,4)P3 5/6-kinase; R03429; inositol trisphosphate 5/6-kinase; inositol-1,3,4-trisphosphate 5/6-kinase): ATP + Inositol 1,3,4-trisphosphate = ADP + H+ + Inositol 1,3,4,6-tetrakisphosphate
- VMH MI134PK: ATP + 1D-myo-inositol 1,3,4-trisphosphate(6-) => h + ADP + myo-inositol 1,3,4,6-tetrakisphosphate(8-)
